Curated chemical-gene interactions, Comparative Toxicogenomics Database
Organism: Xenopus laevis

The compound results in decreased activity of protein:
- SLC12A6 (PMID 11443066)

Compound: calyculin A (MeSH C059041)
